Reaction: (2S,3S)-3-hydroxy-2-methylbutanoyl-CoA [side 1] = (2S,3S)-3-hydroxy-2-methylbutanoyl-CoA [side 2]
Mass and charge balanced. Transport between compartments.
Compounds:
- (2S,3S)-3-hydroxy-2-methylbutanoyl-CoA (MNXM1364015; chebi:57312), C26H40N7O18P3S, charge -4, SMILES C[C@H](O)[C@H](C)C(=O)SCCNC(=O)CCNC(=O)[C@H](O)C(C)(C)COP(=O)([O-])OP(=O)([O-])OC[C@H]1O[C@@H](N2C=NC3=C2N=CN=C3N)[C@H](O)[C@@H]1OP(=O)([O-])[O-]

The same reaction in each source database:
- ModelSEED: 2-methyl-3-hydroxy-butyryl-CoA [inside] = 2-methyl-3-hydroxy-butyryl-CoA [outside]

Names: TR_met23_c_x

Source identifiers: ModelSEED rxn33457
MetaNetX MNXR180315
